Kinome-Wide RNAi Screen in Drosophila Glia Reveals That the RIO Kinases Mediate Cell Proliferation and Survival through TORC2-Akt Signaling in Glioblastoma
A Kinome-Wide RNAi Screen in Drosophila Glia Reveals That the RIO Kinases Mediate Cell Proliferation and Survival through TORC2-Akt Signaling in Glioblastoma. Renee D. Read, et al. PLoS Genet. 2013 Feb;9(2):e1003253. PMC3573097, F7

Pathway diagram placing RIOK1 and RIOK2 in relation to Akt downstream of EGFR and PI3K signaling in GBM. RIOK2 mediates signaling both upstream and downstream of Akt via stimulation of TORC2 (left). Loss of RIOK1 or RIOK2 reduces Akt signaling downstream of oncogenic EGFR and PI3K signaling, and induces the p53-dependent ribosomal stress checkpoint via RpL11 (right).

Automatic matches of the figure's words to Drosophila melanogaster gene names (unchecked): Egfr, Akt, foxo, RIOK2, RIOK1, p53
Automatic matches of the figure's words to Homo sapiens gene names (unchecked): EGFR, RIOK2, RIOK1
Automatic matches of the figure's words to Mus musculus gene names (unchecked): Egfr, Riok2, Riok1
